MNXR200444: reaction in the MetaNetX namespace

Reaction: GDP + (2R,3S,4R,5S,6S)-2-[(2R,3S,4S,5R,6S)-3,5-Dihydroxy-2-(hydroxymethyl)-6-[(2R,3S,4R,5R)-4,5,6-trihydroxy-2-(hydroxymethyl)oxan-3-yl]oxyoxan-4-yl]oxy-6-methyloxane-3,4,5-triol + H(+) = lactose + GDP-beta-L-fucose
Mass and charge balanced.
Compounds:
- GDP (MNXM1103285; chebi:58189), C10H12N5O11P2, charge -3, SMILES NC1=NC2=C(N=CN2[C@@H]2O[C@H](COP(=O)([O-])OP(=O)([O-])[O-])[C@@H](O)[C@H]2O)C(=O)N1
- (2R,3S,4R,5S,6S)-2-[(2R,3S,4S,5R,6S)-3,5-Dihydroxy-2-(hydroxymethyl)-6-[(2R,3S,4R,5R)-4,5,6-trihydroxy-2-(hydroxymethyl)oxan-3-yl]oxyoxan-4-yl]oxy-6-methyloxane-3,4,5-triol (MNXM1117504; chebi:153384), C18H32O15, charge 0, SMILES C[C@@H]1O[C@H](O[C@H]2[C@@H](O)[C@@H](CO)O[C@@H](O[C@H]3[C@H](O)[C@@H](O)C(O)O[C@@H]3CO)[C@@H]2O)[C@@H](O)[C@H](O)[C@@H]1O
- H(+) (MNXM1; mnx:PROTON), H, charge 1, SMILES [H+]
- lactose (MNXM1104432; chebi:17716), C12H22O11, charge 0, SMILES OC[C@H]1O[C@@H](O[C@H]2[C@H](O)[C@@H](O)C(O)O[C@@H]2CO)[C@H](O)[C@@H](O)[C@H]1O
- GDP-beta-L-fucose (MNXM1364176; chebi:57273), C16H23N5O15P2, charge -2, SMILES C[C@@H]1O[C@H](OP(=O)([O-])OP(=O)([O-])OC[C@H]2O[C@@H](N3C=NC4=C3N=C(N)NC4=O)[C@H](O)[C@@H]2O)[C@@H](O)[C@H](O)[C@@H]1O
EC numbers: 2.4.1

The same reaction in each source database:
- MetaCyc RXN-23980: GDP-beta-L-fucose + lactose => 3'-fucosyllactose + GDP + H+
